Hydroxypyruvate isomerase (hyi, b0508, UniProt P30147)

Organism: Escherichia coli K-12 MG1655
EC: 5.3.1.22
General function: Carbohydrate transport and metabolism
Specific function: Catalyzes the reversible isomerization between hydroxypyruvate and 2-hydroxy-3-oxopropanoate (also termed tartronate semialdehyde)

Reactions:
Hydroxypyruvic acid => Tartronate semialdehyde (PMID 22102590)

Pathways:
Glyoxylate and dicarboxylate metabolism (ec00630); Metabolic pathways (eco01100)

Metabolites:
Hydroxypyruvic acid; Tartronate semialdehyde

References:
PMID 10561547, PMID 9278503, PMID 8440684, PMID 16738553